Air Pollutants (part 34 of 49)
Mus musculus, Comparative Toxicogenomics Database, MeSH D000393

- [Air Pollutants results in increased abundance of [Ozone co-treated with Soot]] which results in decreased expression of PRKCQ mRNA (PMID 34911549)
- [Air Pollutants results in increased abundance of Ozone] which results in decreased expression of PRKCQ mRNA (PMID 34911549)
- [Air Pollutants results in increased abundance of [Ozone co-treated with Soot]] which results in decreased expression of PRKD1 mRNA (PMID 34911549)
- [Air Pollutants results in increased abundance of [Ozone co-treated with Soot]] which results in decreased expression of PRKD2 mRNA (PMID 34911549)
- [Air Pollutants results in increased abundance of Particulate Matter] which results in decreased expression of PRKD2 mRNA (PMID 29883952)
- [Air Pollutants results in increased abundance of [Ozone co-treated with Soot]] which results in decreased expression of PRKG1 mRNA (PMID 34911549)
- [Air Pollutants results in increased abundance of Ozone] which results in decreased expression of PRKG1 mRNA (PMID 34911549)
- [Air Pollutants results in increased abundance of Particulate Matter] which results in increased expression of PRKN protein (PMID 33780121)
- [Air Pollutants results in increased abundance of Particulate Matter] which results in increased expression of PRKRA mRNA (PMID 29883952)
- [Air Pollutants results in increased abundance of Particulate Matter] which results in increased expression of PRL2A1 mRNA (PMID 29883952)
- [Air Pollutants results in increased abundance of Ozone] which results in decreased expression of PRL3A1 mRNA (PMID 27106289)
- [Air Pollutants results in increased abundance of Particulate Matter] which results in decreased expression of PRL3A1 mRNA (PMID 29883952)
- [Air Pollutants results in increased abundance of Particulate Matter] which results in increased expression of PRLR mRNA (PMID 32579111)
- [Air Pollutants results in increased abundance of [Ozone co-treated with Soot]] which results in increased expression of PRMT7 mRNA (PMID 34911549)
- [Air Pollutants results in increased abundance of Ozone] which results in increased expression of PRMT7 mRNA (PMID 34911549)
- [Air Pollutants results in increased abundance of [Ozone co-treated with Soot]] which results in decreased expression of PRMT8 mRNA (PMID 34911549)
- [Air Pollutants results in increased abundance of [Ozone co-treated with Soot]] which results in increased expression of PRMT9 mRNA (PMID 34911549)
- [Air Pollutants results in increased abundance of Ozone] which results in decreased expression of PRMT9 mRNA (PMID 27106289)
- [Air Pollutants results in increased abundance of Ozone] which results in increased expression of PRMT9 mRNA (PMID 34911549)
- [Air Pollutants results in increased abundance of Soot] which results in increased expression of PRMT9 mRNA (PMID 34911549)
- [Air Pollutants results in increased abundance of Ozone] which results in decreased expression of PRND mRNA (PMID 34911549)
- [Air Pollutants results in increased abundance of [Ozone co-treated with Soot]] which results in decreased expression of PROCA1 mRNA (PMID 34911549)
- [Air Pollutants results in increased abundance of Ozone] which results in decreased expression of PROCA1 mRNA (PMID 34911549)
- [Air Pollutants results in increased abundance of Particulate Matter] which results in increased expression of PROCA1 mRNA (PMID 32579111)
- [Air Pollutants results in increased abundance of Ozone] which results in decreased expression of PRODH mRNA (PMID 34911549)
- [Air Pollutants results in increased abundance of Particulate Matter] which results in increased expression of PROK1 mRNA (PMID 32780721)
- [Air Pollutants results in increased abundance of [Ozone co-treated with Soot]] which results in increased expression of PRORP mRNA (PMID 34911549)
- [Air Pollutants results in increased abundance of Ozone] which results in increased expression of PRORSD1 mRNA (PMID 27106289)
- [Air Pollutants results in increased abundance of Particulate Matter] which results in increased expression of PRORSD1 mRNA (PMID 32579111)
- [Air Pollutants results in increased abundance of Particulate Matter] which results in increased expression of PROSER1 mRNA (PMID 32579111)
- [Air Pollutants results in increased abundance of [Ozone co-treated with Soot]] which results in increased expression of PROZ mRNA (PMID 34911549)
- [Air Pollutants results in increased abundance of Ozone] which results in increased expression of PROZ mRNA (PMID 34911549)
- [Air Pollutants results in increased abundance of Particulate Matter] which results in increased expression of PRPF18 mRNA (PMID 29883952)
- [Air Pollutants results in increased abundance of [Ozone co-treated with Soot]] which results in decreased expression of PRPF39 mRNA (PMID 34911549)
- [Air Pollutants results in increased abundance of Particulate Matter] which results in increased expression of PRPF40B mRNA (PMID 32579111)
- [Air Pollutants results in increased abundance of [Ozone co-treated with Soot]] which results in increased expression of PRR11 mRNA (PMID 34911549)
- [Air Pollutants results in increased abundance of Ozone] which results in increased expression of PRR11 mRNA (PMID 34911549)
- [Air Pollutants results in increased abundance of Particulate Matter] which results in decreased expression of PRR11 mRNA (PMID 36008994)
- [Air Pollutants results in increased abundance of Particulate Matter] which results in increased expression of PRR12 mRNA (PMID 32579111)
- [Air Pollutants results in increased abundance of Particulate Matter] which results in decreased expression of PRR13 mRNA (PMID 29883952)
- [Air Pollutants results in increased abundance of Ozone] which results in decreased expression of PRR3 mRNA (PMID 27106289)
- [Air Pollutants results in increased abundance of Particulate Matter] which results in increased expression of PRR3 mRNA (PMID 32579111)
- [Air Pollutants results in increased abundance of Particulate Matter] which results in increased expression of PRR36 mRNA (PMID 32579111)
- [Air Pollutants results in increased abundance of [Ozone co-treated with Soot]] which results in decreased expression of PRR5 mRNA (PMID 34911549)
- [Air Pollutants results in increased abundance of [Ozone co-treated with Soot]] which results in decreased expression of PRR5L mRNA (PMID 34911549)
- [Air Pollutants results in increased abundance of Particulate Matter] which results in increased expression of PRRC1 mRNA (PMID 32579111)
- [Air Pollutants results in increased abundance of Particulate Matter] which results in increased expression of PRRC2A mRNA (PMID 32579111)
- [Air Pollutants results in increased abundance of Soot] which results in decreased expression of PRRC2A mRNA (PMID 34911549)
- [Air Pollutants results in increased abundance of Particulate Matter] which results in increased expression of PRRC2B mRNA (PMID 32579111)
- [Air Pollutants results in increased abundance of [Ozone co-treated with Soot]] which results in decreased expression of PRRG1 mRNA (PMID 34911549)
- [Air Pollutants results in increased abundance of Ozone] which results in decreased expression of PRRG1 mRNA (PMID 27106289)
- [Air Pollutants results in increased abundance of Ozone] which results in increased expression of PRRG4 mRNA (PMID 34911549)
- [Air Pollutants results in increased abundance of Particulate Matter] which results in increased expression of PRRT1 mRNA (PMID 32579111)
- [Air Pollutants results in increased abundance of Particulate Matter] which results in increased expression of PRRT2 mRNA (PMID 32579111)
- [Air Pollutants results in increased abundance of Particulate Matter] which results in increased expression of PRRT3 mRNA (PMID 32579111)
- [Air Pollutants results in increased abundance of [Ozone co-treated with Soot]] which affects the expression of PRRT4 mRNA (PMID 34911549)
- [Air Pollutants results in increased abundance of Ozone] which results in decreased expression of PRRT4 mRNA (PMID 34911549)
- [Air Pollutants results in increased abundance of Particulate Matter] which results in increased expression of PRRT4 mRNA (PMID 34356074)
- [Air Pollutants results in increased abundance of [Ozone co-treated with Soot]] which results in decreased expression of PRSS12 mRNA (PMID 34911549)
- [Air Pollutants results in increased abundance of [Ozone co-treated with Soot]] which results in increased expression of PRSS22 mRNA (PMID 34911549)
- [Air Pollutants results in increased abundance of Ozone] which results in increased expression of PRSS22 mRNA (PMID 34911549)
- [Air Pollutants results in increased abundance of [Ozone co-treated with Soot]] which results in decreased expression of PRSS23 mRNA (PMID 34911549)
- [Air Pollutants results in increased abundance of Ozone] which results in decreased expression of PRSS23 mRNA (PMID 27106289)
- [Air Pollutants results in increased abundance of Particulate Matter] which results in decreased expression of PRSS35 mRNA (PMID 36008994)
- [Air Pollutants results in increased abundance of Particulate Matter] which results in decreased expression of PRTG mRNA (PMID 36008994)
- [Air Pollutants results in increased abundance of [Ozone co-treated with Soot]] which results in increased expression of PRUNE2 mRNA (PMID 34911549)
- [Air Pollutants results in increased abundance of Ozone] which results in increased expression of PRUNE2 mRNA (PMID 34911549)
- [Air Pollutants results in increased abundance of [Ozone co-treated with Soot]] which results in decreased expression of PRX mRNA (PMID 34911549)
- [Air Pollutants results in increased abundance of Particulate Matter] which results in increased expression of PRXL2A mRNA (PMID 32579111)
- [Air Pollutants results in increased abundance of [Ozone co-treated with Soot]] which results in increased expression of PSAPL1 mRNA (PMID 34911549)
- [Air Pollutants results in increased abundance of [Ozone co-treated with Soot]] which results in increased expression of PSAT1 mRNA (PMID 34911549)
- [Air Pollutants results in increased abundance of Ozone] which results in increased expression of PSAT1 mRNA (PMID 34911549)
- [Air Pollutants results in increased abundance of Particulate Matter] which results in increased expression of PSAT1 mRNA (PMID 29883952)
- [Air Pollutants results in increased abundance of [Ozone co-treated with Soot]] which results in increased expression of PSCA mRNA (PMID 34911549)
- [Air Pollutants results in increased abundance of Ozone] which results in increased expression of PSCA mRNA (PMID 34911549)
- [Air Pollutants results in increased abundance of [Ozone co-treated with Soot]] which results in decreased expression of PSG16 mRNA (PMID 34911549)
- [Air Pollutants results in increased abundance of Ozone] which results in decreased expression of PSG16 mRNA (PMID 34911549)
- [Air Pollutants results in increased abundance of Ozone] which results in increased expression of PSG23 mRNA (PMID 27106289)
- [Air Pollutants results in increased abundance of [Ozone co-treated with Soot]] which results in increased expression of PSIP1 mRNA (PMID 34911549)
- [Air Pollutants results in increased abundance of Particulate Matter] which results in increased expression of PSKH1 mRNA (PMID 32579111)
- [Air Pollutants results in increased abundance of Particulate Matter] which results in increased expression of PSMA1 mRNA (PMID 32579111)
- [Air Pollutants results in increased abundance of Particulate Matter] which results in increased expression of PSMA6 mRNA (PMID 32579111)
- [Air Pollutants results in increased abundance of Ozone] which results in decreased expression of PSMA7 mRNA (PMID 27106289)
- [Air Pollutants results in increased abundance of Particulate Matter] which results in increased expression of PSMA7 mRNA (PMID 32579111)
- [Air Pollutants results in increased abundance of Particulate Matter] which results in increased expression of PSMB1 mRNA (PMID 32579111)
- [Air Pollutants results in increased abundance of [Ozone co-treated with Soot]] which results in increased expression of PSMB6 mRNA (PMID 34911549)
- [Air Pollutants results in increased abundance of Particulate Matter] which results in increased expression of PSMB7 mRNA (PMID 32579111)
- [Air Pollutants results in increased abundance of [Ozone co-treated with Soot]] which results in decreased expression of PSMB8 mRNA (PMID 34911549)
- [Air Pollutants results in increased abundance of [Ozone co-treated with Soot]] which results in increased expression of PSMC3IP mRNA (PMID 34911549)
- [Air Pollutants results in increased abundance of Ozone] which results in increased expression of PSMD14 mRNA (PMID 34911549)
- [Air Pollutants results in increased abundance of Particulate Matter] which results in increased expression of PSMD6 mRNA (PMID 32579111)
- [Air Pollutants results in increased abundance of [Ozone co-treated with Soot]] which results in increased expression of PSMD8 mRNA (PMID 34911549)
- [Air Pollutants results in increased abundance of Particulate Matter] which results in increased expression of PSME2 mRNA (PMID 32579111)
- [Air Pollutants results in increased abundance of Soot] which results in increased expression of PSME3 mRNA (PMID 34911549)
- [Air Pollutants results in increased abundance of [Ozone co-treated with Soot]] which results in increased expression of PSMG1 mRNA (PMID 34911549)
- [Air Pollutants results in increased abundance of [Ozone co-treated with Soot]] which results in increased expression of PSMG2 mRNA (PMID 34911549)
- [Air Pollutants results in increased abundance of [Ozone co-treated with Soot]] which results in increased expression of PSMG3 mRNA (PMID 34911549)
- [Air Pollutants results in increased abundance of Ozone] which results in decreased expression of PSPN mRNA (PMID 27106289)
- [Air Pollutants results in increased abundance of Particulate Matter] which results in decreased expression of PSPN mRNA (PMID 32579111)
- [Air Pollutants results in increased abundance of [Ozone co-treated with Soot]] which results in increased expression of PSRC1 mRNA (PMID 34911549)
- [Air Pollutants results in increased abundance of Ozone] which results in increased expression of PSRC1 mRNA (PMID 34911549)
- [Air Pollutants results in increased abundance of Soot] which results in increased expression of PSTPIP1 mRNA (PMID 34911549)
- [Air Pollutants results in increased abundance of [Ozone co-treated with Soot]] which results in increased expression of PSTPIP2 mRNA (PMID 34911549)
- [Air Pollutants results in increased abundance of Soot] which results in increased expression of PSTPIP2 mRNA (PMID 34911549)
- [Air Pollutants results in increased abundance of [Ozone co-treated with Soot]] which results in decreased expression of PTAFR mRNA (PMID 34911549)
- [Air Pollutants results in increased abundance of Particulate Matter] which results in increased expression of PTAFR mRNA (PMID 36008994)
- [Air Pollutants results in increased abundance of [Ozone co-treated with Soot]] which results in increased expression of PTCHD3 mRNA (PMID 34911549)
- [Air Pollutants results in increased abundance of Ozone] which results in increased expression of PTCHD3 mRNA (PMID 34911549)
- [Air Pollutants results in increased abundance of Ozone] which results in decreased expression of PTCRA mRNA (PMID 27106289)
- [Air Pollutants results in increased abundance of Particulate Matter] which results in increased expression of PTGER1 mRNA (PMID 32579111)
- [Air Pollutants results in increased abundance of Particulate Matter] which results in increased expression of PTGER2 mRNA (PMID 36008994)
- [Air Pollutants results in increased abundance of [Ozone co-treated with Soot]] which results in decreased expression of PTGER3 mRNA (PMID 34911549)
- [Air Pollutants results in increased abundance of Ozone] which results in increased expression of PTGER4 mRNA (PMID 34911549)
- [Air Pollutants results in increased abundance of Particulate Matter] which results in increased expression of PTGER4 mRNA (PMID 36008994)
- [Air Pollutants results in increased abundance of [Ozone co-treated with Soot]] which results in increased expression of PTGES mRNA (PMID 34911549)
- [Air Pollutants results in increased abundance of Ozone] which results in increased expression of PTGES mRNA (PMID 27106289, 34911549)
- [Air Pollutants results in increased abundance of [Ozone co-treated with Soot]] which results in decreased expression of PTGFR mRNA (PMID 34911549)
- [Air Pollutants results in increased abundance of Ozone] which results in decreased expression of PTGFR mRNA (PMID 34911549)
- [Air Pollutants results in increased abundance of [Ozone co-treated with Soot]] which results in decreased expression of PTGIS mRNA (PMID 34911549)
- [Air Pollutants results in increased abundance of Ozone] which results in decreased expression of PTGIS mRNA (PMID 34911549)
- [Air Pollutants results in increased abundance of [Ozone co-treated with Soot]] which results in increased expression of PTGR1 mRNA (PMID 34911549)
- [Air Pollutants results in increased abundance of Ozone] which results in increased expression of PTGR1 mRNA (PMID 34911549)
- [Air Pollutants results in increased abundance of Particulate Matter] which results in decreased expression of PTGR1 mRNA (PMID 29883952)
- [Air Pollutants results in increased abundance of [Ozone co-treated with Soot]] which results in increased expression of PTGS1 mRNA (PMID 34911549)
- [Air Pollutants results in increased abundance of Ozone] which results in increased expression of PTGS1 mRNA (PMID 34911549)
- [Air Pollutants results in increased abundance of Particulate Matter] which results in increased expression of PTGS2 mRNA (PMID 20932730, 32004873, 36008994)
- Plant Preparations inhibits the reaction [Air Pollutants results in increased expression of PTGS2 mRNA] (PMID 21030725)
- [Air Pollutants results in increased abundance of Particulate Matter] which results in increased expression of PTH mRNA (PMID 29883952)
- [Air Pollutants results in increased abundance of Particulate Matter] which results in increased expression of PTMA mRNA (PMID 32579111)
- [Air Pollutants results in increased abundance of Particulate Matter] which results in increased expression of PTP4A1 mRNA (PMID 32579111)
- [Air Pollutants results in increased abundance of Particulate Matter] which results in increased expression of PTP4A2 mRNA (PMID 29883952, 32579111)
- [Air Pollutants results in increased abundance of [Ozone co-treated with Soot]] which results in decreased expression of PTP4A3 mRNA (PMID 34911549)
- [Air Pollutants results in increased abundance of Particulate Matter] which results in increased expression of PTP4A3 mRNA (PMID 32780721)
- [Air Pollutants results in increased abundance of Particulate Matter] which results in increased expression of PTPMT1 mRNA (PMID 32579111)
- [Air Pollutants results in increased abundance of Particulate Matter] which results in increased expression of PTPN1 mRNA (PMID 29883952)
- [Air Pollutants results in increased abundance of Particulate Matter] which results in increased expression of PTPN14 mRNA (PMID 32579111)
- [Air Pollutants results in increased abundance of [Ozone co-treated with Soot]] which results in decreased expression of PTPN22 mRNA (PMID 34911549)
- [Air Pollutants results in increased abundance of Ozone] which results in decreased expression of PTPN22 mRNA (PMID 34911549)
- [Air Pollutants results in increased abundance of Particulate Matter] which results in increased expression of PTPN23 mRNA (PMID 32579111)
- [Air Pollutants results in increased abundance of Particulate Matter] which results in increased expression of PTPN7 mRNA (PMID 34416640)
- [Air Pollutants results in increased abundance of [Ozone co-treated with Soot]] which results in decreased expression of PTPRB mRNA (PMID 34911549)
- [Air Pollutants results in increased abundance of Ozone] which results in decreased expression of PTPRB mRNA (PMID 27106289, 34911549)
- [Air Pollutants results in increased abundance of [Ozone co-treated with Soot]] which results in decreased expression of PTPRC mRNA (PMID 34911549)
- [Air Pollutants results in increased abundance of [Ozone co-treated with Soot]] which results in decreased expression of PTPRCAP mRNA (PMID 34911549)
- [Air Pollutants results in increased abundance of [Ozone co-treated with Soot]] which results in decreased expression of PTPRD mRNA (PMID 34911549)
- [Air Pollutants results in increased abundance of Ozone] which results in decreased expression of PTPRD mRNA (PMID 27106289)
- [Air Pollutants results in increased abundance of Ozone] which results in increased expression of PTPRF mRNA (PMID 34911549)
- [Air Pollutants results in increased abundance of [Ozone co-treated with Soot]] which results in decreased expression of PTPRK mRNA (PMID 34911549)
- [Air Pollutants results in increased abundance of Particulate Matter] which results in decreased expression of PTPRM mRNA (PMID 29883952)
- [Air Pollutants results in increased abundance of Particulate Matter] which results in increased expression of PTPRN mRNA (PMID 30682754, 32579111)
- [Air Pollutants results in increased abundance of Ozone] which results in decreased expression of PTPRR mRNA (PMID 27106289)
- [Air Pollutants results in increased abundance of [Ozone co-treated with Soot]] which results in decreased expression of PTPRS mRNA (PMID 34911549)
- [Air Pollutants results in increased abundance of Ozone] which results in decreased expression of PTPRS mRNA (PMID 27106289)
- [Air Pollutants results in increased abundance of Particulate Matter] which results in increased expression of PTPRS mRNA (PMID 32579111)
- [Air Pollutants results in increased abundance of Particulate Matter] which results in increased expression of PTPRU mRNA (PMID 32579111)
- [Air Pollutants results in increased abundance of [Ozone co-treated with Soot]] which results in increased expression of PTRH1 mRNA (PMID 34911549)
- [Air Pollutants results in increased abundance of [Ozone co-treated with Soot]] which results in increased expression of PTRH2 mRNA (PMID 34911549)
- [Air Pollutants results in increased abundance of Ozone] which results in decreased expression of PTTG1 mRNA (PMID 34911549)
- [Air Pollutants results in increased abundance of Particulate Matter] which results in increased expression of PUS10 mRNA (PMID 29883952)
- [Air Pollutants results in increased abundance of [Ozone co-treated with Soot]] which results in increased expression of PUS7 mRNA (PMID 34911549)
- [Air Pollutants results in increased abundance of Particulate Matter] which results in increased expression of PVALB mRNA (PMID 32780721)
- [Air Pollutants results in increased abundance of Particulate Matter] which results in increased expression of PVR mRNA (PMID 30682754, 36008994)
- [Air Pollutants results in increased abundance of Ozone] which results in increased expression of PWP1 mRNA (PMID 34911549)
- [Air Pollutants results in increased abundance of Particulate Matter] which results in increased expression of PWWP3A mRNA (PMID 32579111)
- [Air Pollutants results in increased abundance of [Ozone co-treated with Soot]] which results in decreased expression of PXDC1 mRNA (PMID 34911549)
- [Air Pollutants results in increased abundance of Ozone] which results in decreased expression of PXDC1 mRNA (PMID 34911549)
- [Air Pollutants results in increased abundance of Particulate Matter] which results in increased expression of PXDN mRNA (PMID 32579111)
- [Air Pollutants results in increased abundance of Ozone] which results in decreased expression of PXN mRNA (PMID 27106289)
- [Air Pollutants results in increased abundance of Ozone] which results in decreased expression of PYCARD mRNA (PMID 34911549)
- [Air Pollutants results in increased abundance of [Ozone co-treated with Soot]] which results in increased expression of PYGL mRNA (PMID 34911549)
- [Air Pollutants results in increased abundance of Ozone] which results in increased expression of PYGL mRNA (PMID 34911549)
- [Air Pollutants results in increased abundance of Particulate Matter] which results in decreased expression of PYGL mRNA (PMID 32780721)
- [Air Pollutants results in increased abundance of Particulate Matter] which results in increased expression of PYGL mRNA (PMID 29883952)
- [Air Pollutants results in increased abundance of Soot] which results in increased expression of PYGL mRNA (PMID 34911549)
- [Air Pollutants results in increased abundance of Particulate Matter] which results in increased expression of PYGM mRNA (PMID 32780721)
- [Air Pollutants results in increased abundance of [Ozone co-treated with Soot]] which results in decreased expression of PYGO1 mRNA (PMID 34911549)
- [Air Pollutants results in increased abundance of Particulate Matter] which results in increased expression of PYURF mRNA (PMID 32579111)
- [Air Pollutants results in increased abundance of Soot] which results in increased expression of QKI mRNA (PMID 34911549)
- [Air Pollutants results in increased abundance of Ozone] which results in decreased expression of QSER1 mRNA (PMID 34911549)
- [Air Pollutants results in increased abundance of [Ozone co-treated with Soot]] which results in increased expression of QSOX1 mRNA (PMID 34911549)
- [Air Pollutants results in increased abundance of [Ozone co-treated with Soot]] which results in increased expression of R3HDML mRNA (PMID 34911549)
- [Air Pollutants results in increased abundance of Ozone] which results in increased expression of R3HDML mRNA (PMID 34911549)
- [Air Pollutants results in increased abundance of Particulate Matter] which results in increased expression of RAB11A mRNA (PMID 32579111)
- [Air Pollutants results in increased abundance of Particulate Matter] which results in increased expression of RAB11FIP1 mRNA (PMID 36008994)
- [Air Pollutants results in increased abundance of Particulate Matter] which results in increased expression of RAB11FIP3 mRNA (PMID 32579111)
- [Air Pollutants results in increased abundance of [Ozone co-treated with Soot]] which results in decreased expression of RAB11FIP4 mRNA (PMID 34911549)
- [Air Pollutants results in increased abundance of Particulate Matter] which results in increased expression of RAB11FIP4 mRNA (PMID 32579111)
- [Air Pollutants results in increased abundance of [Ozone co-treated with Soot]] which results in increased expression of RAB13 mRNA (PMID 34911549)
- [Air Pollutants results in increased abundance of [Ozone co-treated with Soot]] which results in increased expression of RAB15 mRNA (PMID 34911549)
- [Air Pollutants results in increased abundance of Particulate Matter] which results in increased expression of RAB1A mRNA (PMID 32579111)
- [Air Pollutants results in increased abundance of [Ozone co-treated with Soot]] which results in increased expression of RAB20 mRNA (PMID 34911549)
- [Air Pollutants results in increased abundance of [Ozone co-treated with Soot]] which results in increased expression of RAB25 mRNA (PMID 34911549)
- [Air Pollutants results in increased abundance of Ozone] which results in increased expression of RAB25 mRNA (PMID 34911549)
- [Air Pollutants results in increased abundance of [Ozone co-treated with Soot]] which results in decreased expression of RAB2B mRNA (PMID 34911549)
- [Air Pollutants results in increased abundance of Ozone] which results in decreased expression of RAB2B mRNA (PMID 34911549)
- [Air Pollutants results in increased abundance of [Ozone co-treated with Soot]] which results in decreased expression of RAB31 mRNA (PMID 34911549)
- [Air Pollutants results in increased abundance of [Ozone co-treated with Soot]] which results in increased expression of RAB32 mRNA (PMID 34911549)
- [Air Pollutants results in increased abundance of Ozone] which results in increased expression of RAB32 mRNA (PMID 34911549)
- [Air Pollutants results in increased abundance of Soot] which results in increased expression of RAB32 mRNA (PMID 34911549)
- [Air Pollutants results in increased abundance of Particulate Matter] which results in increased expression of RAB36 mRNA (PMID 32579111)
- [Air Pollutants results in increased abundance of Ozone] which results in increased expression of RAB38 mRNA (PMID 34911549)
- [Air Pollutants results in increased abundance of [Ozone co-treated with Soot]] which results in decreased expression of RAB3A mRNA (PMID 34911549)
- [Air Pollutants results in increased abundance of Ozone] which results in decreased expression of RAB3A mRNA (PMID 34911549)
- [Air Pollutants results in increased abundance of [Ozone co-treated with Soot]] which results in increased expression of RAB3C mRNA (PMID 34911549)
- [Air Pollutants results in increased abundance of Ozone] which results in increased expression of RAB3C mRNA (PMID 27106289, 34911549)
- [Air Pollutants results in increased abundance of [Ozone co-treated with Soot]] which results in decreased expression of RAB6B mRNA (PMID 34911549)
- [Air Pollutants results in increased abundance of Particulate Matter] which results in decreased expression of RAB7B mRNA (PMID 36008994)
- [Air Pollutants results in increased abundance of Soot] which results in increased expression of RAB8B mRNA (PMID 34911549)
- [Air Pollutants results in increased abundance of Soot] which results in increased expression of RABGAP1 mRNA (PMID 34911549)
- [Air Pollutants results in increased abundance of [Ozone co-treated with Soot]] which results in decreased expression of RAC2 mRNA (PMID 34911549)
- [Air Pollutants results in increased abundance of Ozone] which results in decreased expression of RAC2 mRNA (PMID 34911549)
- [Air Pollutants results in increased abundance of Soot] which results in increased expression of RAC2 mRNA (PMID 34911549)
